Relations of Homo sapiens GPRC6A in Comparative Toxicogenomics Database, through Pathway Commons

GPRC6A is affected by Delta(9)-tetrahydrocannabinol [PMID 32272438]; S-(1,2-dichlorovinyl)-L-cysteine [PMID 35811015]; lipopolysaccharide [PMID 35811015].